Reaction: NADP(+) + Dihydroceramide = N-acylsphingosine + NADPH
Not balanced or not checked.
Compounds:
- NADP(+) (MNXM5; chebi:58349), C21H25N7O17P3, charge -3, SMILES NC(=O)C1=CC=C[N+]([C@@H]2O[C@H](COP(=O)([O-])OP(=O)([O-])OC[C@H]3O[C@@H](N4C=NC5=C4N=CN=C5N)[C@H](OP(=O)([O-])[O-])[C@@H]3O)[C@@H](O)[C@H]2O)=C1
- Dihydroceramide (MNXM738869; biggM:dhcrm_cho), C19H38NO3*, charge 0, SMILES [*]C(=O)N[C@@H](CO)[C@H](O)CCCCCCCCCCCCCCC
- N-acylsphingosine (MNXM726199; biggM:crm_cho), C19H36NO3*, charge 0, SMILES [*]C(=O)N[C@@H](CO)[C@H](O)/C=C/CCCCCCCCCCCCC
- NADPH (MNXM738702; chebi:57783), C21H26N7O17P3, charge -4, SMILES NC(=O)C1=CN([C@@H]2O[C@H](COP(=O)([O-])OP(=O)([O-])OC[C@H]3O[C@@H](N4C=NC5=C4N=CN=C5N)[C@H](OP(=O)([O-])[O-])[C@@H]3O)[C@@H](O)[C@H]2O)C=CC1

The same reaction in each source database:
- BiGG: H+ + Nicotinamide adenine dinucleotide phosphate - reduced + N-acylsphingosine = Nicotinamide adenine dinucleotide phosphate + Dihydroceramide

Names: Dihydroceramide desaturase

Source identifiers: BiGG DHCRD1_cho
MetaNetX MNXR97386
